ITPRIPL1 is a ligand of CD3E that negatively regulates TCR signaling pathway. (Human)
Organism: Homo sapiens
Type: Gene Ontology causal activity model

Activities:
1. receptor ligand activity, enabled by ITPRIPL1 [PMID 38614099]
   input: CD3E [PMID 38614099]
   occurs in: plasma membrane [PMID 38614099]
   part of: negative regulation of T cell receptor signaling pathway [PMID 38614099]
   directly negatively regulates (-) step 4 (CD3E transmembrane signaling receptor activity) [PMID 38614099]
   indirectly positively regulates (+) step 2 (NCK1 protein sequestering activity) [PMID 38614099]

2. protein sequestering activity, enabled by NCK1 [PMID 38614099]
   input: CD3E [PMID 38614099]
   occurs in: cytoplasm (part of T cell) [PMID 38614099]
   part of: negative regulation of T cell receptor signaling pathway [PMID 38614099]
   directly negatively regulates (-) step 4 (CD3E transmembrane signaling receptor activity) [PMID 38614099]

3. transmembrane signaling receptor activity, enabled by T cell receptor complex [PMID 38614099]
   occurs in: plasma membrane (part of T cell) [PMID 38614099]
   part of: T cell receptor signaling pathway [PMID 38614099]
   directly positively regulates (+) step 4 (CD3E transmembrane signaling receptor activity) [PMID 38614099]

4. transmembrane signaling receptor activity, enabled by CD3E [PMID 38614099]
   input: LCK [PMID 38614099]
   occurs in: plasma membrane (part of T cell) [PMID 38614099]
   part of: T cell receptor signaling pathway [PMID 38614099]
   directly positively regulates (+) step 5 (LCK non-membrane spanning protein tyrosine kinase activity) [PMID 38614099]

5. non-membrane spanning protein tyrosine kinase activity, enabled by LCK [PMID 38614099]
   input: ZAP70 [PMID 38614099]
   occurs in: cytoplasm (part of T cell) [PMID 38614099]
   part of: T cell receptor signaling pathway [PMID 38614099]
   directly positively regulates (+) step 6 (ZAP70 non-membrane spanning protein tyrosine kinase activity) [PMID 38614099]

6. non-membrane spanning protein tyrosine kinase activity, enabled by ZAP70 [PMID 9489702]
   input: LAT [PMID 9489702]
   occurs in: cytoplasm (part of T cell) [PMID 9489702]
   part of: T cell receptor signaling pathway [PMID 38614099]
   directly positively regulates (+) step 7 (LAT signaling adaptor activity) [PMID 9489702]

7. signaling adaptor activity, enabled by LAT [PMID 9489702]
   occurs in: plasma membrane (part of T cell) [PMID 11368773]
   part of: positive regulation of MAPK cascade (part of T cell receptor signaling pathway) [PMID 11368773]

Gene products: CD3E, ITPRIPL1, LAT, LCK, NCK1, ZAP70